# L-threonyl-[L-threonyl-carrier protein],2-oxoglutarate:oxygen oxidoreductase (4-halogenating)
KEGG reaction R12176

Equation
L-Threonyl-[L-threonyl-carrier protein] + 2-Oxoglutarate + Oxygen + Cl- <=> 4-Chloro-L-threonyl-[L-threonyl-carrier protein] + Succinate + CO2 + H2O

Compounds
* H2O (C00001, H2O)
* Oxygen (C00007, O2)
* CO2 (C00011, CO2)
* 2-Oxoglutarate (C00026, C5H6O5)
* Succinate (C00042, C4H6O4)
* Cl- (C00698, Cl)
* L-Threonyl-[L-threonyl-carrier protein] (C21976, C4H8NO2R)
* 4-Chloro-L-threonyl-[L-threonyl-carrier protein] (C21977, C4H7ClNO2R)

Substrate-product pairs
* L-Threonyl-[L-threonyl-carrier protein] / 4-Chloro-L-threonyl-[L-threonyl-carrier protein] (RC03565)

Enzymes
* L-threonyl-[L-threonyl-carrier protein] 4-chlorinase (EC 1.14.20.15)

Cross-references
* RHEA: 56815
